Pathway figure: Transcriptional profile of Rous Sarcoma Virus transformed chicken embryo fibroblasts reveals new signaling targets of viral-src
Paper: Transcriptional profile of Rous Sarcoma Virus transformed chicken embryo fibroblasts reveals new signaling targets of viral-src. Kathryn Masker, et al. Virology. ;364(1):10-20. PMC1974879, F1
Possible Homo sapiens genes, matched automatically to the figure's text: PLAU, SRC, FST, TFPI, TGFB3, TGFBI, DIO2, FHL1, AHNAK, ALOX5

Caption: By surveying the literature on the function of each of the 20 gene products that were most dramatically changed in RSV transformed CEFs, we propose a model of their concerted action of promoting cellular transformation and tumor progression. Detailed study of individual genes rather than computer-aided annotation of the genes and their networks was employed to reveal functional outputs of changed transcripts, assuming that changes in transcription corresponded to changes in the protein level. Out of the 20 genes modulated by v-src, 10 could be linked to promoting a cancer phenotype based on their functional characteristics. These include: Follistatin (FST) that contributes to cell growth stimulation by titrating out activin(s) (ACT) and keeping TGF beta receptor (TGFBR) signaling in “low gear”. The low activity of TGFBR is also kept in check by decreased levels of TGF beta 3 (TGFB3). As a consequence, one of the TGF beta-induced genes (TGFBI) that encodes an adhesion protein, is down regulated, contributing to the anchorage-independent growth of transformed cells. Reduced levels of tissue factor pathway inhibitor, (TFPI) together with high levels of urokinase-type plasminogen activator (PLAU), play a role in tumor metastasis. Upregulated arachidonate 5-lipoxygenase (ALOX5) should contribute to tumor development and progression by promoting inflammation. Downregulated type 2 deiodinase (DIO2) would decrease the levels of endogenous tri-iodothyronine and indirectly activate AP-1 transcription factor contributing to signals that enhance cell growth, inflammation and metastasis. The role of four and half LIM domain protein 1 (FHL1) in cell adhesion has been documented and the repression of FHL1, which is regulated by src-phosphorylated CAS, promotes anchorage-independent growth. Tumor suppressive action of nephroblastoma overexpressed gene (NOV) is linked to the control of cell adhesion. The reduced levels of NOV promote anchorage-independent growth. Induction of AHNAK, a gene that encodes a large phosphoprotein, may also contribute to the loss of contact inhibition. See the text for more detailed description of the scheme plus relevant references.
